The Short Chain Amide and Urea Porin (SAP) Family (TC 1.B.16)
============================================================

Transporter Classification Database family. Class 1: Channels/Pores; subclass 1.B: β-Barrel Porins. Superfamily: Outer Membrane Pore-forming Protein I (OMPP-I) Superfamily.

The SAP family includes an outer membrane porin (FmdC) found in the bacterium Methylophilus methylotrophus. Its synthesis is inducible by short chain amides and urea, and the protein presumably transports these molecules across the outer membrane when these nitrogen sources are present at low concentrations. The protein is 390 amino acyl residues in length and consists largely of β-structure. It has only one homologue (25% identity), a protein found in Aquifex aeolicus (385 aas).

The generalized transport reaction catalyzed by FmdC is:

Amides (out) Amides (periplasm)